Causal activity model. Organism: Saccharomyces cerevisiae S288C.

1. activity of SPN1 [mutant phenotype: PMID 32941642]
   occurs in: RNA polymerase II, core complex [PMID 32941642]

Gene products: SPN1

Model: enabled by SPN1 Scer